A lipid-related gene of Macaca mulatta (LIPID MAPS Proteome Database).

The entry described above is Mtmr12, myotubularin related protein 12 (Macaca mulatta).